Organism: Staphylococcus aureus (strain MRSA252)

Sub-pathway: acetyl-CoA from acetate
Step 1 of 2: Acetate kinase, gene ackA (SAR1789), UniProt Q6GFZ6, EC 2.7.2.1
  acetate + ATP = acetyl phosphate + ADP [RHEA:11352]
  Cofactors: Mg(2+), Mn(2+)
  Location: Cytoplasm
  Evidence for the pathway: by sequence model
Step 2 of 2: Phosphate acetyltransferase, gene pta (SAR0594), UniProt Q6GJ80, EC 2.3.1.8
  acetyl-CoA + phosphate = acetyl phosphate + CoA [RHEA:19521]
  Location: Cytoplasm

Pathway: acetyl-CoA biosynthesis (metabolic intermediate biosynthesis) in Staphylococcus aureus (strain MRSA252).
